Relations of Homo sapiens PABIR1 in PhosphoSitePlus, through Pathway Commons

PABIR1 has its phosphorylation controlled by CDK2 [PMID 17287340, 18187866, 18212344, 18220336, 18669648, 18847512 and 43 more]; CHEK1 [PMID 19648646, 19690332, 20562096, 20686112, 20736484, 20815410 and 17 more].